A drug

Properties:
- Formula: C16H12Cl2O4
- Exact mass: 338.0113
- Mol weight: 339.17

Efficacy:
- Antihyperlipidemic

Class:
- Hypolipidemic agent
- DG01946  Hypolipidemic agent
- DG01733  PPAR alpha agonist
- DG01547  Fibrate

Name of this drug: Treloxinate (USAN/INN)
KEGG drug D06209

Classification:
- Drug groups > Hypolipidemic agent > DG01946  Hypolipidemic agent > DG01733  PPAR alpha agonist > DG01547  Fibrate

Cross-references:
- CAS: 30910-27-1
- PubChem: 47207867
- ChEBI: 177507
- LigandBox: D06209
- J-GLOBAL: J20.517F
